flesinoxan
Cavia porcellus, Comparative Toxicogenomics Database, MeSH C056895

Effects on cell and tissue processes:
- flesinoxan inhibits the reaction [Methacholine Chloride results in increased positive regulation of colon smooth muscle contraction], in Colon (PMID 7556392)
